Organism: Oncidium hybrid cultivar (Orchid)

Member: Zeaxanthin epoxidase, chloroplastic, gene ZEP, UniProt C3VEQ2, EC 1.14.15.21
  all-trans-zeaxanthin + 4 reduced [2Fe-2S]-[ferredoxin] + 2 O2 + 4 H(+) = all-trans-violaxanthin + 4 oxidized [2Fe-2S]-[ferredoxin] + 2 H2O [RHEA:32443]
  Cofactors: FAD
  Location: Plastid, chloroplast
  Function: Zeaxanthin epoxidase that plays an important role in the xanthophyll cycle and abscisic acid (ABA) biosynthesis. Converts zeaxanthin into antheraxanthin and subsequently violaxanthin.

Pathway: abscisate biosynthesis (plant hormone biosynthesis) in Oncidium hybrid cultivar (Orchid).
